Transcription factor: Ssb (small RNA binding exonuclease protection factor La)
Species: Mus musculus
Database: TRRUST v2
Content: regulatory links found by sentence-based text mining and checked by hand

Activated targets (1):
- Lamb1 (laminin B1): PMID 21896617
